Reaction: ATP + NH3 + 4-Methylene-L-glutamate <-> Diphosphate + AMP + 4-Methylene-L-glutamine (SABIO-RK)